Reaction: Dimethyl sulfide + Cob(I)alamin <-> Methanethiol + Methylcobalamin (SABIO-RK)
MetaNetX Reaction: MNXR172409

Methanosarcina barkeri: methylated-thiol---coenzyme M methyltransferase (EC 2.1.1.251), mtsA (Q48924). Source: The MtsA subunit of the methylthiol:coenzyme M methyltransferase of Methanosarcina barkeri catalyses both half-reactions of corrinoid-dependent dimethylsulfide: coenzyme M methyl transfer (PMID 11073950).
  - Cob(I)alamin + Dimethyl sulfide => Methylcobalamin + Methanethiol; rate law Michaelis-Menten; recombinant; pH 7, 22 °C; Vmax 1.633e-06 mol s^-1 g^-1, Keq 0.00054 ± 4e-05, Km(Dimethyl sulfide) 0.033 M, concentration(Dimethyl sulfide) 0.02 to 0.2 M, concentration(Cob(I)alamin) 0.001 M